One subsystem of OptFlux repository model iTO977, a genome-scale metabolic model of Saccharomyces cerevisiae S288C: 22 reactions and 27 genes.

1. pyruvate dehydrogenase
   pyruvate_C3H4O3 + NAD(+)_C21H27N7O14P2 + coenzyme A_C21H36N7O16P3S => CO2_CO2 + NADH_C21H29N7O14P2 + acetyl-CoA_C23H38N7O17P3S  (mitochondrion)
   Genes: (((PDB1 [YBR221C] and PDA1 [YER178W]) and LPD1 [YFL018C]) and PDX1 [YGR193C]) and LAT1 [YNL071W]

2. Pyruvate dehydrogenase E1 component subunit alpha, mitochondrial, EC 1.2.4.1
   lipoamide_C8H15NOS2 + pyruvate_C3H4O3 => CO2_CO2 + S-acetyldihydrolipoamide_C10H19NO2S2  (mitochondrion)
   Genes: (PDA1 [YER178W] and PDB1 [YBR221C]) and LAT1 [YNL071W]

3. Dihydrolipoyllysine-residue acetyltransferase component of pyruvate dehydrogenase complex, mitochondrial, EC 2.3.1.12
   S-acetyldihydrolipoamide_C10H19NO2S2 + coenzyme A_C21H36N7O16P3S => dihydrolipoamide_C8H17NOS2 + acetyl-CoA_C23H38N7O17P3S  (mitochondrion)
   Genes: LAT1 [YNL071W]

4. Phosphoglycerate kinase, EC 2.7.2.3
   3-phospho-D-glyceroyl phosphate_C3H8O10P2 + ADP_C10H15N5O10P2 <=> 3-phospho-D-glycerate_C3H7O7P + ATP_C10H16N5O13P3  (cytoplasm)
   Genes: PGK1 [YCR012W]

5. Phosphoglycerate mutase 1, EC 5.4.2.1
   3-phospho-D-glycerate_C3H7O7P <=> 2-phospho-D-glycerate_C3H7O7P  (cytoplasm)
   Genes: (GPM2 [YDL021W] or GPM1 [YKL152C]) or GPM3 [YOL056W]

6. Enolase 1, EC 4.2.1.11
   2-phospho-D-glycerate_C3H7O7P <=> phosphoenolpyruvate_C3H5O6P  (cytoplasm)
   Genes: (((ENO1 [YGR254W] or ENO2 [YHR174W]) or ERR1 [YOR393W]) or ERR2 [YPL281C]) or ERR3 [YMR323W]

7. Pyruvate kinase 1, EC 2.7.1.40
   phosphoenolpyruvate_C3H5O6P + ADP_C10H15N5O10P2 <=> pyruvate_C3H4O3 + ATP_C10H16N5O13P3  (cytoplasm)
   Genes: CDC19 [YAL038W] or PYK2 [YOR347C]

8. Hexokinase-1, EC 2.7.1.1
   D-fructose_C6H12O6 + ATP_C10H16N5O13P3 => beta-D-fructofuranose 6-phosphate_C6H13O9P + ADP_C10H15N5O10P2  (cytoplasm)
   Genes: HXK1 [YFR053C] or HXK2 [YGL253W]

9. Glucose-6-phosphate isomerase, EC 5.3.1.9
   alpha-D-glucose 6-phosphate_C6H13O9P <=> beta-D-fructofuranose 6-phosphate_C6H13O9P  (cytoplasm)
   Genes: PGI1 [YBR196C]

10. Glucose-6-phosphate isomerase, EC 5.3.1.9
   beta-D-glucose 6-phosphate_C6H13O9P <=> beta-D-fructofuranose 6-phosphate_C6H13O9P  (cytoplasm)
   Genes: PGI1 [YBR196C]

11. Phosphofructokinase 1, EC 2.7.1.11
   ATP_C10H16N5O13P3 + beta-D-fructofuranose 6-phosphate_C6H13O9P => beta-D-fructofuranose 1,6-bisphosphate_C6H14O12P2 + ADP_C10H15N5O10P2  (cytoplasm)
   Genes: PFK1 [YGR240C] or PFK2 [YMR205C]

12. Fructose-bisphosphate aldolase, EC 4.1.2.13
   beta-D-fructofuranose 1,6-bisphosphate_C6H14O12P2 <=> glycerone phosphate_C3H7O6P + D-glyceraldehyde 3-phosphate_C3H7O6P  (cytoplasm)
   Genes: FBA1 [YKL060C]

13. Glyceraldehyde-3-phosphate dehydrogenase 1, EC 1.2.1.12
   NAD(+)_C21H27N7O14P2 + D-glyceraldehyde 3-phosphate_C3H7O6P + phosphate_H3O4P <=> 3-phospho-D-glyceroyl phosphate_C3H8O10P2 + NADH_C21H29N7O14P2  (cytoplasm)
   Genes: (TDH3 [YGR192C] or TDH1 [YJL052W]) or TDH2 [YJR009C]

14. Phosphoglycerate mutase 1, EC 5.4.2.1
   3-phospho-D-glyceroyl phosphate_C3H8O10P2 <=> 2,3-bisphospho-D-glycerate_C3H8O10P2  (cytoplasm)
   Genes: GPM1 [YKL152C]

15. Triosephosphate isomerase, EC 5.3.1.1
   glycerone phosphate_C3H7O6P <=> D-glyceraldehyde 3-phosphate_C3H7O6P  (cytoplasm)
   Genes: TPI1 [YDR050C]

16. Hexokinase-1, EC 2.7.1.1
   beta-D-glucose_C6H12O6 + ATP_C10H16N5O13P3 => alpha-D-glucose 6-phosphate_C6H13O9P + ADP_C10H15N5O10P2  (cytoplasm)
   Genes: HXK1 [YFR053C] or HXK2 [YGL253W]

17. Glucose-6-phosphate isomerase, EC 5.3.1.9
   alpha-D-glucose 6-phosphate_C6H13O9P <=> beta-D-glucose 6-phosphate_C6H13O9P  (cytoplasm)
   Genes: PGI1 [YBR196C]

18. Glucokinase GLK1, EC 2.7.1.2
   beta-D-glucose_C6H12O6 + ATP_C10H16N5O13P3 => beta-D-glucose 6-phosphate_C6H13O9P + ADP_C10H15N5O10P2  (cytoplasm)
   Genes: GLK1 [YCL040W]

19. Glucokinase GLK1, EC 2.7.1.2
   alpha-D-glucose_C6H12O6 + ATP_C10H16N5O13P3 => alpha-D-glucose 6-phosphate_C6H13O9P + ADP_C10H15N5O10P2  (cytoplasm)
   Genes: (GLK1 [YCL040W] or HXK1 [YFR053C]) or HXK2 [YGL253W]

20. Glucokinase GLK1, EC 2.7.1.2
   alpha-D-mannose_C6H12O6 + ATP_C10H16N5O13P3 => D-mannose 6-phosphate_C6H13O9P + ADP_C10H15N5O10P2  (cytoplasm)
   Genes: (GLK1 [YCL040W] or HXK1 [YFR053C]) or HXK2 [YGL253W]

21. Phosphofructokinase 1, EC 2.7.1.11
   sedoheptulose 7-phosphate_C7H15O10P + ATP_C10H16N5O13P3 => sedoheptulose 1,7-bisphosphate_C7H16O13P2 + ADP_C10H15N5O10P2  (cytoplasm)
   Genes: PFK1 [YGR240C]

22. Phosphofructokinase 1, EC 2.7.1.11
   D-tagatofuranose 6-phosphate_C6H13O9P + ATP_C10H16N5O13P3 => D-tagatofuranose 1,6-bisphosphate_C6H14O12P2 + ADP_C10H15N5O10P2  (cytoplasm)
   Genes: PFK1 [YGR240C]

Genes: PGK1, PDB1, PDA1, LPD1, PDX1, LAT1, HXK1, HXK2, ENO1, ENO2, ERR1, ERR2, ERR3, TDH3, TDH1, TDH2, GPM1, GPM2, GPM3, CDC19, PYK2, TPI1, GLK1, PGI1, FBA1, PFK1, PFK2

Subsystem: Glycolysis / Gluconeogenesis